Kinetic measurements of one enzymatic reaction
Gallus gallus: fatty-acid synthase (EC 2.3.1.85).
  - forward direction; rate law Michaelis-Menten; pH 6.5, 25 °C; concentration(Butanoyl-CoA) 0 to 0.00035 M, concentration(Malonyl-CoA) 6e-05 M, Km(Butanoyl-CoA) 0.000232 M, concentration(NADPH) 0.000112 M, concentration(unknown compound) 0.08 mg/ml, Vmax 4.5e-06 mol s^-1 g^-1
Homo sapiens: fatty-acid synthase (EC 2.3.1.85), FASN (P49327). Source: Human fatty acid synthase: properties and molecular cloning (PMID 7567999).
  - forward direction; tissue Hep-G2 cell; rate law Michaelis-Menten; pH 6.5, 25 °C; concentration(Malonyl-CoA) 0.00025 M, concentration(NADPH) 0.00015 M, Vmax 7.7e-06 mol s^-1 g^-1, Km(Butanoyl-CoA) 4e-06 M, concentration(unknown compound) 0.002 to 0.1 mg/ml
Rattus norvegicus: fatty-acid synthase (EC 2.3.1.85).
  - forward direction; rate law Michaelis-Menten; pH 6.5, 25 °C; concentration(unknown compound) 0.08 mg/ml, concentration(Butanoyl-CoA) 0 to 1.8e-05 M, concentration(Malonyl-CoA) 6e-05 M, Km(Butanoyl-CoA) 1.2e-05 M, concentration(NADPH) 0.000112 M, Vmax 3.75e-05 mol s^-1 g^-1
Saccharomyces cerevisiae: fatty-acyl-CoA synthase (EC 2.3.1.86).
  - forward direction; rate law Michaelis-Menten; pH 6.5, 25 °C; Km(Butanoyl-CoA) 0.0005 M, concentration(NADPH) 0.000115 M, concentration(Butanoyl-CoA) 0 to 0.00075 M, Vmax 5.417e-06 mol s^-1 g^-1, concentration(unknown compound) 0.04 mg/ml, concentration(Malonyl-CoA) 7e-05 M

Reaction: H+ + Malonyl-CoA + Butanoyl-CoA + NADPH <-> Long-chain fatty acid + NADP+ + CO2 + Coenzyme A (SABIO-RK)